(-)-cyclopenin (cpd34328) in ModelSEED biochemistry

formula C17H14N2O3, charge 0, mass 294.309; SMILES CN1C(=O)c2ccccc2NC(=O)[C@]12O[C@@H]2c1ccccc1; InChIKey APLKWZASYUZSBL-PBHICJAKSA-N

Synonyms: (-)-cyclopenine; (3S,3'R)-4-methyl-3'-phenyl-1H-spiro[1,4-benzodiazepine-3,2'-oxirane]-2,5-dione

MetaCyc CPD-18296

Formed in:
- O2 + 2-Oxoglutarate + (Z)-dehydrocyclopeptine => CO2 + Succinate + (-)-cyclopenin (rxn43415)
- 2 O2 + 2 2-Oxoglutarate + (3S)-3-benzyl-4-methyl-3,4-dihydro-1H-1,4-benzodiazepine-2,5-dione => H2O + 2 CO2 + 2 Succinate + (-)-cyclopenin (rxn58437)
Consumed in:
- (-)-cyclopenin <=> H+ + 2,3-dihydroxy-4-phenylquinoline + methyl isocyanate (rxn41357)